shox2 (ZFIN:ZDB-GENE-040426-1457)
GO-CAM causal activity model. Organism: Danio rerio.

Annotated activities:
- shox2 acts causally upstream of or within heart development [mutant phenotype: PMID 17372176]
- shox2 acts causally upstream of or within regulation of heart contraction [mutant phenotype: PMID 23455426]